Organism: Mus musculus

Receptors in cell-cell communication lists:
- Itgb1 (Integrin beta-1): listed by Cain 2020, CellTalkDB, ConnectomeDB2025, LIANA mouse consensus, Skelly 2018; inferred from the human pair; PMID 9501082
- Vangl1 (Vang-like protein 1): listed by Cain 2020, Skelly 2018
- Siglece (Sialic acid-binding Ig-like lectin 12): listed by ConnectomeDB2025; inferred from the human pair; PMID 25320078
- Siglecg (Sialic acid-binding Ig-like lectin 10): listed by ConnectomeDB2025; inferred from the human pair; PMID 25320078

Ligand: Lgals3bp
Protein name: Galectin-3-binding protein